ModelSEED biochemistry: compounds

Cucurbic acid (cpd05390): formula C12H19O3, charge -1, mass 211.0; SMILES CC/C=C\C[C@H]1[C@@H](CC(=O)[O-])CC[C@@H]1O; InChIKey LYSGIJUGUGJIPS-UOMVISFLSA-M; KEGG C08482
Cornexistin (cpd05391): formula C16H20O6, charge 0, mass 308.0; SMILES C/C=C1/CC2=C(C(=O)OC2=O)[C@@H](CCC)[C@H](O)C(=O)C[C@@H]1O; InChIKey ILMHTGUGRLGMCR-LRIVTRFWSA-N; synonyms 14-Dihydroxycornestin; KEGG C08483
Epoxymurin-A (cpd05392): formula C35H62O3, charge 0, mass 530.0; SMILES CCCCCCCCCCCC/C=C\CCC1OC1CCCCCCCCCCCCC1=CC(C)OC1=O; InChIKey BUQYQSMGNYBXDM-QOCHGBHMSA-N; KEGG C08484
2-(4-Methoxyphenethyl)chromone (cpd05393): formula C18H16O3, charge 0, mass 280.0; SMILES COc1ccc(CCc2cc(=O)c3ccccc3o2)cc1; InChIKey ZQBJPQZBIGVILA-UHFFFAOYSA-N; KEGG C08485
Ethyl(E,Z)-decadienoate (cpd05394): formula C12H20O2, charge 0, mass 196.0; SMILES CCCCC/C=C\C=C\C(=O)OCC; InChIKey OPCRGEVPIBLWAY-QNRZBPGKSA-N; synonyms (2E,4Z)-2,4-Decadienoic acid, ethyl ester; 2,4-Decadienoic acid, ethyl ester, (2E,4Z)-; Ethyl trans-2,cis-4-decadienoate; KEGG C08486
Ethyl tiglate (cpd05395): formula C7H12O2, charge 0, mass 128.0; SMILES C/C=C(\C)C(=O)OCC; InChIKey OAPHLAAOJMTMLY-GQCTYLIASA-N; synonyms (E)-2-Methyl-2-butenoic acid ethyl ester; 2-Butenoic acid, 2-methyl-, ethyl ester, (2E)-; Ethyl 2-methylbut-2-enoate; KEGG C08487
Giganin (cpd05396): formula C35H64O6, charge 0, mass 578.0; SMILES CCCCCCCCCCCCCC[C@@H](O)[C@H](O)CC/C=C\CC[C@H](O)CCCCC[C@@H](O)CC1=C[C@H](C)OC1=O; InChIKey QPTTZJGEMWSFBF-PWGGRABESA-N; KEGG C08488
(Z)-3,5-Hexadienyl butyrate (cpd05397): formula C10H16O2, charge 0, mass 168.0; SMILES C=C/C=C\CCOC(=O)CCC; InChIKey USOPMHKCANPDTP-WAYWQWQTSA-N; KEGG C08489
Jasmone (cpd05398): formula C11H16O, charge 0, mass 164.0; SMILES CC/C=C\CC1=C(C)CCC1=O; InChIKey XMLSXPIVAXONDL-PLNGDYQASA-N; synonyms cis-Jasmone; KEGG C08490
Isotan B (cpd05402): formula C14H15NO7, charge 0, mass 309.0; SMILES O=C(OC1=NCc2ccccc21)C1O[C@](O)(CO)[C@@H](O)[C@@H]1O; InChIKey LTHSNPIAECYJIX-OAYJICASSA-N; KEGG C08494
Karakin (cpd05403): formula C15H21N3O15, charge 0, mass 483.0; SMILES O=C(CC[N+](=O)[O-])OC[C@H]1O[C@@H](OC(=O)CC[N+](=O)[O-])[C@H](OC(=O)CC[N+](=O)[O-])[C@@H](O)[C@@H]1O; InChIKey CNURKUNYCXCBEK-WMNSZERYSA-N; synonyms Endecaphillin A; beta-D-Glucopyranose, 1,2,6-tris(3-nitropropanoate); KEGG C08495
Lycomarasmine (cpd05404): formula C9H13N3O7, charge -2, mass 275.0; SMILES NC(=O)CNC(C[NH2+][C@@H](CC(=O)[O-])C(=O)[O-])C(=O)[O-]; InChIKey YRSDOJQPYZOCMY-ROLXFIACSA-L; synonyms Lycomarasmine B; KEGG C08496
Lilac aldehyde (cpd05406): formula C10H16O2, charge 0, mass 168.0; SMILES C=C[C@]1(C)CC[C@@H]([C@@H](C)C=O)O1; InChIKey YPZQHCLBLRWNMJ-LPEHRKFASA-N; KEGG C08498
gamma-Nonalactone (cpd05408): formula C9H16O2, charge 0, mass 156.0; SMILES CCCCC[C@H]1CCC(=O)O1; InChIKey OALYTRUKMRCXNH-QMMMGPOBSA-N; synonyms Dihydro-5-pentyl-2(3H)-furanone; delta-n-Amylbutyrolactone; KEGG C08501
Parasorbic acid (cpd05409): formula C6H8O2, charge 0, mass 112.0; SMILES C[C@H]1CC=CC(=O)O1; InChIKey DYNKRGCMLGUEMN-YFKPBYRVSA-N; KEGG C08502
Pinolidoxin (cpd05410): formula C18H26O6, charge 0, mass 338.0; SMILES C/C=C/C=C/C(=O)OC1CC/C=C/C(O)C(O)C(CCC)OC1=O; InChIKey TXPRZPDVUZCNLB-YECGNMMBSA-N; KEGG C08503
Macrozamin (cpd05411): formula C13H24N2O11, charge 0, mass 384.0; SMILES C/[N+]([O-])=N/CO[C@@H]1O[C@H](CO[C@@H]2OC[C@@H](O)[C@H](O)[C@H]2O)[C@@H](O)[C@H](O)[C@H]1O; InChIKey DQCANINXHQSIAW-PIPPMKSRSA-N; KEGG C08504
Purpureacin-1 (cpd05412): formula C37H66O8, charge 0, mass 638.0; SMILES CCCCCCCCCCC(O)C1CCC(C(O)CCC(O)C2CCC(CCCCCCCC(O)CC3=CC(C)OC3=O)O2)O1; InChIKey HKMBLJVHVBJAIH-UHFFFAOYSA-N; KEGG C08505
Methoxybrassinin (cpd05413): formula C12H13N2OS2, charge -1, mass 266.0; SMILES COn1cc(C[N-]C(=S)SC)c2ccccc21; InChIKey KFZBENSULWNJKD-UHFFFAOYSA-M; KEGG C08506
Miserotoxin (cpd05414): formula C9H17NO8, charge 0, mass 267.0; SMILES O=[N+]([O-])CCCO[C@@H]1O[C@H](CO)[C@@H](O)[C@H](O)[C@H]1O; InChIKey JDJSHLXEHWCLEP-SYHAXYEDSA-N; KEGG C08507
Nopaline (cpd05415): formula C11H19N4O6, charge -1, mass 303.0; BiGG nop
Putaminoxin (cpd05416): formula C12H20O3, charge 0, mass 212.0; SMILES CCCC1C/C=C/[C@@H](O)CCCC(=O)O1; InChIKey SQAZDQDTNRHIGZ-QGXXYDBCSA-N; KEGG C08509
Ruscopine (cpd05417): formula C16H28N4O2, charge 2, mass 308.0; SMILES COc1ccc(CCC(CCC[NH+]=CN)[NH+]=CN)cc1OC; InChIKey JVNVHIPXYJPRRV-UHFFFAOYSA-P; KEGG C08510
Tenuazonic acid (cpd05418): formula C10H14NO3, charge -1, mass 197.0; SMILES CC[C@H](C)[C@@H]1NC(=O)[C-](C(C)=O)C1=O; InChIKey RMVICHDKDSPVFL-XNCJUZBTSA-N; synonyms (5S)-3-acetyl-5-[(2S)-butan-2-yl]-2,4-dioxopyrrolidin-3-ide; (5S)-3-acetyl-5-[(2S)-butan-2-yl]-4-hydroxy-1,5-dihydro-2H-pyrrol-2-one; Pyrrole-2,4-diol, 3-acetyl-5-sec-butyl-; tenuazonic acid carbanion; KEGG C08511; MetaCyc CPD-19688; ChEBI 136842; reaction: ATP + Acetoacetyl-CoA + L-Isoleucine => CoA + PPi + AMP + 2 H+ + Tenuazonic acid (rxn44875)
Ranunculin (cpd05419): formula C11H16O8, charge 0, mass 276.0; SMILES O=C1C=C[C@@H](CO[C@@H]2O[C@H](CO)[C@@H](O)[C@H](O)[C@H]2O)O1; InChIKey TYWXNGXVSZRXNA-NVZSGMJQSA-N; KEGG C08512
Acetylcaranine (cpd05420): formula C18H20NO4, charge 1, mass 313.0; SMILES CC(=O)O[C@@H]1CC=C2CC[NH+]3Cc4cc5c(cc4[C@H]1[C@@H]23)OCO5; InChIKey SEWQEQSXDGJDGG-ZTFGCOKTSA-O; synonyms Belamarine; KEGG C08513
3-Acetylnerbowdine (cpd05421): formula C19H24NO6, charge 1, mass 361.0; SMILES COc1c2c(cc3c1OCO3)[C@@]13CC[NH+](C2)[C@@H]1C[C@@H](OC(C)=O)C[C@H]3O; InChIKey BSVABPABKQCTBP-GZJVQYRHSA-O; KEGG C08514
Albomaculine (cpd05422): formula C19H24NO5, charge 1, mass 345.0; SMILES COc1cc2c(c(OC)c1OC)C(=O)O[C@@H]1CC=C3CC[NH+](C)[C@H]3[C@H]21; InChIKey OXFLPPXWFHSXSK-XNRPHZJLSA-O; KEGG C08515
Amaryllisine (cpd05423): formula C18H24NO4, charge 1, mass 317.0; SMILES COc1c(O)cc2c(c1OC)C[NH+]1CC[C@]23C=C[C@H](OC)C[C@@H]13; InChIKey FADGQBPUPGSTJB-BKGUAONASA-O; KEGG C08516
Ambelline (cpd05424): formula C18H22NO5, charge 1, mass 331.0; SMILES COc1c2c(cc3c1OCO3)[C@]13C=C[C@H](OC)C[C@H]1[NH+](C2)C[C@@H]3O; InChIKey QAHZAHIPKNLGAS-KZRPXEQKSA-O; synonyms (3alpha,11S)-1,2-Didehydro-3,7-dimethoxycrinan-11-ol; KEGG C08517
Belladine (cpd05425): formula C19H26NO3, charge 1, mass 316.0; SMILES COc1ccc(CC[NH+](C)Cc2ccc(OC)c(OC)c2)cc1; InChIKey LTXRLUQBZWBCGH-UHFFFAOYSA-O; KEGG C08518
Brunsvigine (cpd05426): formula C16H18NO4, charge 1, mass 287.0; SMILES O[C@@H]1C[C@H]2C(=C[C@@H]1O)[C@H]1C[NH+]2Cc2cc3c(cc21)OCO3; InChIKey JKZMYBLUKAMPKM-XDQVBPFNSA-O; synonyms (-)-Brunsvigine; 3alpha-Pancracine; KEGG C08519
Candimine (cpd05427): formula C18H20NO6, charge 1, mass 345.0; SMILES COc1c2c(cc3c1C(=O)O[C@H]1[C@@H]3[C@H]3C(=C[C@@H]1O)CC[NH+]3C)OCO2; InChIKey OLGJGNBIBXKMJN-OBCWZRDOSA-O; KEGG C08520
Caribine (cpd05429): formula C19H23N2O3, charge 1, mass 326.0; SMILES OC1CN2Cc3cc4c(cc3[C@@H]3[C@H]5[NH2+]CCC[C@H]5C=C1[C@H]32)OCO4; InChIKey YZJARFWVCIXVDT-DVORTUFPSA-O; KEGG C08522
Carinatine (cpd05430): formula C17H22NO4, charge 1, mass 303.0; SMILES COc1cc2c(cc1O)[C@@H]1[C@H](O)[C@@H](CO)C=C3CC[NH+](C2)[C@H]31; InChIKey TZJUAPRPYXCUDU-GLZXHMCRSA-O; KEGG C08523
Cavinine (cpd05431): formula C18H22NO6, charge 1, mass 347.0; SMILES COc1c2c(cc3c1OCO3)[C@@]13[C@H](O)C[NH+](C2)[C@@H]1C[C@@H](OC)[C@@H]1O[C@@H]13; InChIKey GKZWOVRDMISXTE-VGYNPPCGSA-O; KEGG C08524
Crinamine (cpd05432): formula C17H20NO4, charge 1, mass 301.0; SMILES CO[C@H]1C=C[C@@]23c4cc5c(cc4C[NH+](C[C@@H]2O)[C@H]3C1)OCO5; InChIKey YGPRSGKVLATIHT-SPOWBLRKSA-O; synonyms (3alpha,5alpha,11R,13beta,19alpha)-1, 2-Didehydro-3-methoxycrinan-11-ol; KEGG C08525
Galantamine (cpd05433): formula C17H22NO3, charge 1, mass 287.0; SMILES COc1ccc2c3c1O[C@H]1C[C@@H](O)C=C[C@@]31CC[NH+](C)C2; InChIKey ASUTZQLVASHGKV-JDFRZJQESA-O; synonyms Galanthamine; Lycoremine; Nivalin; Razadyne; Razadyne ER; Reminyl; galanthamine; KEGG C08526; MetaCyc CPD-19430; reaction: S-Adenosyl-L-methionine + Norgalanthamine <=> S-Adenosyl-homocysteine + H+ + Galantamine (rxn12087)
Haemanthamine (cpd05434): formula C17H20NO4, charge 1, mass 301.0; SMILES CO[C@@H]1C=C[C@@]23c4cc5c(cc4C[NH+](C[C@@H]2O)[C@H]3C1)OCO5; InChIKey YGPRSGKVLATIHT-HSHDSVGOSA-O; synonyms (+)-Haemanthamine; (3beta,5alpha,11R,13beta,19alpha)-1,2-Didehydro-3-methoxycrinan-11- ol; (3beta,5alpha,11R,13beta,19alpha)-1,2-Didehydro-3-methoxycrinan-11-ol; Hemanthamine; KEGG C08527
Hippeastrine (cpd05435): formula C17H18NO5, charge 1, mass 315.0; SMILES C[NH+]1CCC2=C[C@H](O)[C@H]3OC(=O)c4cc5c(cc4[C@H]3[C@@H]21)OCO5; InChIKey DGQPIOQRPAGNGB-DANNLKNASA-O; KEGG C08528
Kalbreclasine (cpd05436): formula C20H23NO12, charge 0, mass 469.0; SMILES O=C1N[C@@H]2C(=C[C@H](O[C@@H]3O[C@H](CO)[C@@H](O)[C@H](O)[C@H]3O)[C@@H](O)[C@H]2O)c2cc3c(c(O)c21)OCO3; InChIKey SHDYPIISBMIEEN-IVALFBGTSA-N; KEGG C08529
Lycorenine (cpd05437): formula C18H24NO4, charge 1, mass 317.0; SMILES COc1cc2c(cc1OC)[C@@H](O)O[C@@H]1CC=C3CC[NH+](C)[C@H]3[C@H]21; InChIKey VHYYSQODIQWPDO-PILAGYSTSA-O; KEGG C08530
Lycoricidine (cpd05438): formula C14H13NO6, charge 0, mass 291.0; SMILES O=C1N[C@@H]2C(=C[C@H](O)[C@@H](O)[C@H]2O)c2cc3c(cc21)OCO3; InChIKey YYDLFVZOIDOGSO-KKBFJBPOSA-N; KEGG C08531
Narciclasine (cpd05440): formula C14H13NO7, charge 0, mass 307.0; SMILES O=C1N[C@@H]2C(=C[C@H](O)[C@@H](O)[C@H]2O)c2cc3c(c(O)c21)OCO3; InChIKey LZAZURSABQIKGB-AEKGRLRDSA-N; KEGG C08533
Narwedine (cpd05441): formula C17H20NO3, charge 1, mass 285.0; SMILES COc1ccc2c3c1O[C@H]1CC(=O)C=C[C@@]31CC[NH+](C)C2; InChIKey QENVUHCAYXAROT-YOEHRIQHSA-O; synonyms (-)-Narwedine; Galanthaminone; KEGG C08534; MetaCyc CPD-19449
Pancratistatin (cpd05442): formula C14H15NO8, charge 0, mass 325.0; SMILES O=C1N[C@H]2[C@H](O)[C@H](O)[C@@H](O)[C@H](O)[C@@H]2c2cc3c(c(O)c21)OCO3; InChIKey VREZDOWOLGNDPW-ALTGWBOUSA-N; KEGG C08535
Pretazettine (cpd05443): formula C18H22NO5, charge 1, mass 331.0; SMILES CO[C@@H]1C=C[C@@]23c4cc5c(cc4[C@H](O)O[C@H]2C[NH+](C)[C@H]3C1)OCO5; InChIKey KLJOYDMUWKSYBP-YNBLHMCPSA-O; KEGG C08536
Bougainvillein-r-I (cpd05448): formula C30H35N2O18, charge -1, mass 710.0; SMILES O=C([O-])C1=CC(=CC=[N+]2c3cc(O)c(O[C@@H]4O[C@H](CO)[C@@H](O)[C@H](O)[C@H]4O[C@@H]4O[C@H](CO)[C@@H](O)[C@H](O)[C@H]4O)cc3C[C@H]2C(=O)[O-])C[C@@H](C(=O)[O-])[NH2+]1; InChIKey JFSHCYUNIKQIPE-XAZCMKEVSA-M; synonyms Bougainvillein-v; KEGG C08541
Squamocin (cpd05452): formula C37H66O7, charge 0, mass 622.0; SMILES CCCCCC[C@H](O)CCC[C@H](O)[C@H]1CC[C@H]([C@H]2CC[C@H]([C@H](O)CCCCCCCCCCCCC3=C[C@H](C)OC3=O)O2)O1; InChIKey DAEFUOXKPZLQMM-AUDZWCKFSA-N; KEGG C08545
Tiglyl tiglate (cpd05453): formula C10H16O2, charge 0, mass 168.0; SMILES C/C=C(\C)COC(=O)/C(C)=C/C; InChIKey QJXVZKLQKPUDPW-XVYDYJIPSA-N; synonyms (E)-2-Methylcrotonic acid (E)-2-methyl-2-butenyl ester; KEGG C08546
Gomphrenin-V (cpd05454): formula C34H33N2O16, charge -1, mass 724.0; SMILES COc1cc(C=CC(=O)OC[C@H]2O[C@@H](Oc3cc4c(cc3O)C[C@@H](C(=O)[O-])[N+]4=CC=C3C=C(C(=O)[O-])[NH2+][C@H](C(=O)[O-])C3)[C@H](O)[C@@H](O)[C@@H]2O)ccc1O; InChIKey PZVSGHKONASTEC-WPUGSIMNSA-M; KEGG C08547
Humilixanthin (cpd05455): formula C14H17N2O7, charge -1, mass 323.0; SMILES O=C([O-])C1=C/C(=C/C=[NH+]\[C@@H](CCCO)C(=O)[O-])C[C@H](C(=O)[O-])[NH2+]1; InChIKey RVPIQBBRHBAQKG-CFJJVPNFSA-M; KEGG C08548
Indicaxanthin (cpd05456): formula C14H15N2O6, charge -1, mass 306.0; SMILES O=C([O-])C1=CC(=CC=[N+]2CCC[C@H]2C(=O)[O-])C[C@@H](C(=O)[O-])[NH2+]1; InChIKey RJIIQBYZGJSODH-QWRGUYRKSA-M; KEGG C08549
Iresinin I (cpd05457): formula C36H39N2O23, charge -3, mass 866.0; SMILES CC(O)(CC(=O)[O-])CC(=O)OC[C@H]1O[C@@H](Oc2cc3c(cc2O)[N+](=CC=C2C=C(C(=O)[O-])[NH2+][C@H](C(=O)[O-])C2)[C@H](C(=O)[O-])C3)[C@H](O[C@@H]2O[C@H](C(=O)[O-])[C@@H](O)[C@H](O)[C@H]2O)[C@@H](O)[C@@H]1O; InChIKey GTTSBGCXUNBAOH-ZQHVOMFASA-K; KEGG C08550
Isobetanin (cpd05458): formula C24H25N2O13, charge -1, mass 548.0; SMILES O=C([O-])C1=CC(=CC=[N+]2c3cc(O)c(O[C@@H]4O[C@H](CO)[C@@H](O)[C@H](O)[C@H]4O)cc3C[C@H]2C(=O)[O-])C[C@H](C(=O)[O-])[NH2+]1; InChIKey DHHFDKNIEVKVKS-RYGANQNKSA-M; KEGG C08551